a mannosylerythritol lipid D (cpd44887) in ModelSEED biochemistry

formula C12H18O11R2, charge 0; SMILES *C(=O)OC1[C@H](O)[C@@H](CO)O[C@@H](OC[C@H](O)[C@H](O)CO)[C@H]1OC(*)=O

Synonyms: MEL-D; a 4-O-(2',3'-di-O-acyl-beta-D-mannopyranosyl)-erythritol

MetaCyc CPD-25643

Formed in:
- ACYL-COA + a 4-O-(2'-O-acyl-beta-D-mannopyranosyl)-erythritol <=> CoA + a mannosylerythritol lipid D (rxn60017)
Consumed in:
- Acetyl-CoA + a mannosylerythritol lipid D <=> CoA + a mannosylerythritol lipid B (rxn57068)
- Acetyl-CoA + a mannosylerythritol lipid D <=> CoA + a mannosylerythritol lipid C (rxn58837)